Kinetic measurements of one enzymatic reaction
Mycobacterium tuberculosis: 3-hydroxy-9,10-secoandrosta-1,3,5(10)-triene-9,17-dione monooxygenase (EC 1.14.14.12), hsaA (P9WJA1), hsaB (P9WND9). Source: A flavin-dependent monooxygenase from Mycobacterium tuberculosis involved in cholesterol catabolism (PMID 20448045).
  - forward direction

Reaction: O2 + FADH2 + 3-Hydroxy-9,10-secoandrosta-1,3,5(10)-triene-9,17-dione <-> H2O + FAD + 3,4-Dihydroxy-9,10-secoandrosta-1,3,5(10)-triene-9,17-dione (SABIO-RK)